A lipid-related gene of Macaca mulatta (LIPID MAPS Proteome Database).

KEGG pathways: Metabolic pathways; N-Glycan biosynthesis; N-glycan precursor biosynthesis
GO function: transferase activity, transferring glycosyl groups (IEA)
GO process: determination of left/right symmetry (IEA)
GO component: membrane (IEA)
Domains: Glycosyltransferase 2-like; Nucleotide-diphospho-sugar transferases

This is ALG5, asparagine-linked glycosylation 5, dolichyl-phosphate beta-glucosyltransferase homolog (S. cerevisiae) (Macaca mulatta).